A compound

Properties
  Formula: C28H28O11
  Exact mass: 540.1632
  Mol weight: 540.51

Classification
  Phytochemical compounds > Phenylpropanoids > Lignans > Lignan glycosides

This compound is Cleistanthin A.
KEGG compound C10548

Cross-references
  CAS: 25047-48-7
  PubChem: 12731
  KNApSAcK: C00002590
  NIKKAJI: J37.172F
